WASL+WIPF2
Organism: Homo sapiens
Identifier: complex of O00401_Q8TF74

Regulation collected from pathway and interaction resources:
- Signalling regulators without a cited paper, each activates WASL+WIPF2: NCK1, NCK2 [KEGG-MEDICUS]

Intercellular roles and location: intracellular